MNXR167114: tryprostatin B 6-hydroxylase

Reaction: reduced [NADPH--hemoprotein reductase] (MNXM1090405) + tryprostatin B (MNXM1100309) + O2 (MNXM735438) = oxidized [NADPH--hemoprotein reductase] (MNXM1090406) + 6-hydroxytryprostatin B (MNXM1100310) + H2O (WATER)
Not balanced or not checked.
EC numbers: 1.14.14.118 (tryprostatin B 6-hydroxylase)

The same reaction in each source database:
- Rhea 35955: tryprostatin B + reduced [NADPH--hemoprotein reductase] + O2 = 6-hydroxytryprostatin B + oxidized [NADPH--hemoprotein reductase] + H2O + H(+)
